Relations of Homo sapiens PLCB2 in NCI Pathway Interaction Database, through Pathway Commons
These relations were computed from reaction records, so a cited paper may support only one of the underlying steps.

PLCB2 catalyses a step that follows the step catalysed by PIP5K1A [PMID 1319997, 1328213, 1333955, 1374290, 1376928, 1599430 and 76 more]; PIP5K1B [PMID 1328213, 1333955, 1374290, 1376928, 1599430, 1644792 and 72 more]; PIP5K1C [PMID 1328213, 1333955, 1374290, 1376928, 1599430, 1644792 and 72 more].